Organism: Bacillus cytotoxicus (strain DSM 22905 / CIP 110041 / 391-98 / NVH 391-98)

Sub-pathway: L-histidine from 5-phospho-alpha-D-ribose 1-diphosphate
Step 1 of 9: ATP phosphoribosyltransferase, gene hisG (Bcer98_1128), UniProt A7GMU5, EC 2.4.2.17
  1-(5-phospho-beta-D-ribosyl)-ATP + diphosphate = 5-phospho-alpha-D-ribose 1-diphosphate + ATP [RHEA:18473]
  Location: Cytoplasm
  Evidence for the pathway: by sequence model
Step 2 of 9: Phosphoribosyl-ATP pyrophosphatase, gene hisE (Bcer98_1135), UniProt A7GMV2, EC 3.6.1.31
  1-(5-phospho-beta-D-ribosyl)-ATP + H2O = 1-(5-phospho-beta-D-ribosyl)-5'-AMP + diphosphate + H(+) [RHEA:22828]
  Location: Cytoplasm
  Evidence for the pathway: by sequence model
Step 3 of 9: Phosphoribosyl-AMP cyclohydrolase, gene hisI (Bcer98_1134), UniProt A7GMV1, EC 3.5.4.19
  1-(5-phospho-beta-D-ribosyl)-5'-AMP + H2O = 1-(5-phospho-beta-D-ribosyl)-5-[(5-phospho-beta-D-ribosylamino)methylideneamino]imidazole-4-carboxamide [RHEA:20049]
  Cofactors: Mg(2+), Zn(2+)
  Location: Cytoplasm
  Function: Catalyzes the hydrolysis of the adenine ring of phosphoribosyl-AMP.
  Evidence for the pathway: by sequence model
Step 4 of 9: 1-(5-phosphoribosyl)-5-[(5-phosphoribosylamino)methylideneamino] imidazole-4-carboxamide isomerase, gene hisA (Bcer98_1132), UniProt A7GMU9, EC 5.3.1.16
  1-(5-phospho-beta-D-ribosyl)-5-[(5-phospho-beta-D-ribosylamino)methylideneamino]imidazole-4-carboxamide = 5-[(5-phospho-1-deoxy-D-ribulos-1-ylimino)methylamino]-1-(5-phospho-beta-D-ribosyl)imidazole-4-carboxamide [RHEA:15469]
  Location: Cytoplasm
  Evidence for the pathway: by sequence model
Step 5 of 9: Imidazole glycerol phosphate synthase subunit HisF, gene hisF (Bcer98_1133), UniProt A7GMV0, EC 4.3.2.10
  5-[(5-phospho-1-deoxy-D-ribulos-1-ylimino)methylamino]-1-(5-phospho-beta-D-ribosyl)imidazole-4-carboxamide + L-glutamine = D-erythro-1-(imidazol-4-yl)glycerol 3-phosphate + 5-amino-1-(5-phospho-beta-D-ribosyl)imidazole-4-carboxamide + L-glutamate + H(+) [RHEA:24793]
  Location: Cytoplasm
  Function: IGPS catalyzes the conversion of PRFAR and glutamine to IGP, AICAR and glutamate. The HisF subunit catalyzes the cyclization activity that produces IGP and AICAR from PRFAR using the ammonia provided by the HisH subunit.
  Evidence for the pathway: by sequence model
Step 5 of 9: Imidazole glycerol phosphate synthase subunit HisH, gene hisH (Bcer98_1131), UniProt A7GMU8, EC 4.3.2.10, 3.5.1.2
  5-[(5-phospho-1-deoxy-D-ribulos-1-ylimino)methylamino]-1-(5-phospho-beta-D-ribosyl)imidazole-4-carboxamide + L-glutamine = D-erythro-1-(imidazol-4-yl)glycerol 3-phosphate + 5-amino-1-(5-phospho-beta-D-ribosyl)imidazole-4-carboxamide + L-glutamate + H(+) [RHEA:24793]
  L-glutamine + H2O = L-glutamate + NH4(+) [RHEA:15889]
  Location: Cytoplasm
  Function: IGPS catalyzes the conversion of PRFAR and glutamine to IGP, AICAR and glutamate. The HisH subunit catalyzes the hydrolysis of glutamine to glutamate and ammonia as part of the synthesis of IGP and AICAR. The resulting ammonia molecule is channeled to the active site of HisF.
  Evidence for the pathway: by sequence model
Step 6 of 9: Imidazoleglycerol-phosphate dehydratase, gene hisB (Bcer98_1130), UniProt A7GMU7, EC 4.2.1.19
  D-erythro-1-(imidazol-4-yl)glycerol 3-phosphate = 3-(imidazol-4-yl)-2-oxopropyl phosphate + H2O [RHEA:11040]
  Location: Cytoplasm
  Evidence for the pathway: by sequence model
Step 7 of 9: Histidinol-phosphate aminotransferase, gene hisC (Bcer98_1241), UniProt A7GN55, EC 2.6.1.9
  L-histidinol phosphate + 2-oxoglutarate = 3-(imidazol-4-yl)-2-oxopropyl phosphate + L-glutamate [RHEA:23744]
  Cofactors: pyridoxal 5'-phosphate
  Evidence for the pathway: by sequence model

Pathway: L-histidine biosynthesis (amino-acid biosynthesis) in Bacillus cytotoxicus (strain DSM 22905 / CIP 110041 / 391-98 / NVH 391-98).
